Relations of Homo sapiens UOX in Comparative Toxicogenomics Database, through Pathway Commons
Gene-to-gene relations here were derived automatically, often by joining two papers through a shared chemical. They need not mean that one gene acts on the other.

UOX changes the state of CASP1 [PMID 16313266, 18403674, 18604214]; CCL2 [PMID 16313266, 19158351]; IL1B [PMID 16313266, 18403674, 18604214, 21051542, 36850003]; IL1RN [PMID 16313266, 36850003]; IL6 [PMID 16313266, 36850003]; PARP1 [PMID 16313266, 31152818]; PYCARD [PMID 16313266, 29960001]; TGFB1 [PMID 16313266, 27542954].
UOX controls production of 7,9-dihydro-1H-purine-2,6,8(3H)-trione [PMID 16313266].
UOX is affected by valproic acid [PMID 29154799].